Regulon: Fur regulon
Organism: Ruminococcus lactaris ATCC 29176
Source: RegPrecise 3
Regulator type: Transcription factor
Regulation mode: repressor
Size: 13 genes in 5 operons
Method: comparative genomics reconstruction; positions are relative to the first gene's start codon
Biological process: Iron homeostasis
Effector: Iron ion, (Fe2+)
Regulator family: FUR
Regulator locus tag: RUMLAC_01085
Regulog: Fur - Clostridia-3

Regulated operons:
Operon feoB2
  Site: AATGGTAAAAATTATCAAT at -95 (score 5.6)
  feoB2 (RUMLAC_01521): Ferrous iron transport protein B
Operon PF12672-PF00258
  Sites: AATGAGAAAAGTTCTCAAA at -26 (score 5.3); ATTGAAAATCATTCTCAAG at -1 (score 5.3); ATTGAAAATCATTCTCAAA at 36 (score 5.4)
  PF12672 (RUMLAC_00863): Protein of unknown function (DUF3793)
  PF00258 (RUMLAC_00864): Flavodoxins
Operon PF10087
  Sites: ATTGAGAAAAAATATCAAC at -141 (score 5.5); ATTGATAACCATTCTCATG at -115 (score 5.2)
  PF10087 (RUMLAC_01088): Uncharacterized protein conserved in bacteria (DUF2325)
Operon BACPEC_03058-COG2217
  Site: GTTGATAAAATTTATCAGT at -102 (score 5.5)
  BACPEC_03058 (RUMLAC_01086): hypothetical protein
  COG2217 (RUMLAC_01087): Cation transporting ATPase
Operon BACPEC_02635-feoA-feoB-RUMLAC_01082-RUMLAC_01083-BACPEC_02991-fur
  Sites: AATGAAAAAAATTATCAAT at -97 (score 5.9); GATGATTTTCAATCTCATT at -68 (score 4.6)
  BACPEC_02635 (RUMLAC_01079): hypothetical protein
  feoA (RUMLAC_01080): Ferrous iron transport protein A
  feoB (RUMLAC_01081): Ferrous iron transport protein B
  RUMLAC_01082: hypothetical protein
  RUMLAC_01083: hypothetical protein
  BACPEC_02991 (RUMLAC_01084): hypothetical protein
  fur (RUMLAC_01085): Transcriptional regulator for iron transport and metabolism, Fur family
